Oncogenic KRAS: Signaling and Drug Resistance
Oncogenic KRAS: Signaling and Drug Resistance. Hyeon Jin Kim, et al. Cancers (Basel). 2021 Nov;13(22):5599. PMC8616169, F4

Signaling pathway of KRAS protein. Activation of RAS occurs when epidermal growth factor (EGF) binds to tyrosine kinases receptor such as epidermal growth factor receptor (EGFR). KRAS protein is activated by binding to GTP, transducing the cytoplasmic signal, which activates the RAL, RAF-MEK-ERK, and PI3K-AKT cascade. These cascades regulate cell growth, division, and differentiation.

Candidate Homo sapiens genes, from OCR of the figure and alias matching: EGF, EGFR, KRAS, MTOR
